Organism: Homo sapiens

Regulation collected from pathway and interaction resources:
- TWIST1 (Twist-related protein 1) activates (majority of sources) or inhibits [this gene product] [TransmiR; PMID 19029138, 24011070, 26229009]
- HIF1A (Hypoxia-inducible factor 1-alpha) induces transcription of [this gene product] [TransmiR; PMID 24011070, 25876995]
- PPARA (Peroxisome proliferator-activated receptor alpha) induces transcription of [this gene product] [TransmiR; PMID 25389292, 25876995]
- CUX1 (Homeobox protein cut-like 1) induces transcription of [this gene product] [TransmiR; PMID 21654638]
- CUX1 (Protein CASP) induces transcription of [this gene product] [TransmiR; PMID 21654638]
- EGR1 (Early growth response protein 1) induces transcription of [this gene product] [TransmiR; PMID 21189327]
- FOXD3 (Forkhead box protein D3) induces transcription of [this gene product] [TransmiR; PMID 27811858]
- MRTFA (Myocardin-related transcription factor A) induces transcription of [this gene product] [TransmiR; PMID 23764775]
- NFE2L2 (Nuclear factor erythroid 2-related factor 2) represses transcription of [this gene product] [TransmiR; PMID 26791102]
- NFKB1 (Nuclear factor NF-kappa-B p105 subunit) represses transcription of [this gene product] [TransmiR; PMID 22359598]
- SRF (Serum response factor) induces transcription of [this gene product] [TransmiR; PMID 23764775]
- STAT3 (Signal transducer and activator of transcription 3) induces transcription of [this gene product] [TransmiR; PMID 26055138]
- TFAP2A (Transcription factor AP-2-alpha) induces transcription of [this gene product] [TransmiR; PMID 23667173]

Target: hsa-miR-214
Identifier: MIMAT0000271